MYH13: pathway-derived functional interactions
Reactome functional interaction network. Organism: Homo sapiens.

- MYH13 is acted on by [catalysis] NFATC1, NFATC2, NFATC3, NFATC4.
- MYH13 is functionally linked, without direction, to [same complex, shared input] ACTA1, ACTA2, ACTB, ACTBL2, ACTC1, ACTG1, ACTG2, ACTR1A, ACTR1B.